Reaction: hydrogenobyrinic-acid-a,c-diamide:cobalt cobalt-ligase (ADP-forming)
KEGG reaction R05227

[Equation]
Hydrogenobyrinate a,c diamide + Cobalt ion + ATP + H2O <=> Cob(II)yrinate a,c diamide + Orthophosphate + ADP + H+

[Compounds]
* H2O (C00001, H2O)
* ATP (C00002, C10H16N5O13P3)
* ADP (C00008, C10H15N5O10P2)
* Orthophosphate (C00009, H3PO4)
* H+ (C00080, H)
* Cobalt ion (C00175, Co)
* Hydrogenobyrinate a,c diamide (C06503, C45H62N6O12)
* Cob(II)yrinate a,c diamide (C06504, C45H61CoN6O12)

[Substrate-product pairs]
* ATP / ADP (RC00002)
* Hydrogenobyrinate a,c diamide / Cob(II)yrinate a,c diamide (RC02000)

[Pathways]
* Porphyrin metabolism (map00860)
* Metabolic pathways (map01100)
* Biosynthesis of cofactors (map01240)

[Modules]
* Cobalamin biosynthesis, aerobic, uroporphyrinogen III => precorrin 2 => cobyrinate a,c-diamide (M00925)

[Enzymes]
* cobaltochelatase (EC 6.6.1.2)

[Orthologs]
* cobaltochelatase CobN (cobN, K02230)
* cobaltochelatase CobS (cobS, K09882)
* cobaltochelatase CobT (cobT, K09883)

[Cross-references]
* RHEA: 15344
